Organism: Saccharomyces cerevisiae S288C
EC: 3.1.1.112
Location: Cytoplasmic
General function: Involved in hydrolase activity
Specific function: Plays a crucial role in the hydrolysis of isoamyl acetate in sake mash

Reactions
water + Ethyl acetate => Ethanol + Acetic acid + hydron
isoamyl acetate + water => Acetic acid + isoamylol + hydron
isobutyl acetate + water => Acetic acid + isobutanol + hydron

Metabolites
Acetic acid; Ethyl acetate; isoamylol; isoamyl acetate; isobutyl acetate; isobutanol; hydron; Ethanol; water

Gene Ontology
Function: hydrolase activity; hydrolase activity, acting on ester bonds; catalytic activity
Process: lipid metabolic process; metabolic process; primary metabolic process

References
PMID 8904341, PMID 9200815, PMID 9169874, PMID 17322287, PMID 10855721

Protein: Isoamyl acetate-hydrolyzing esterase (IAH1, YOR126C, UniProt P41734)